Ddc (MGI:MGI:94876)
GO-CAM causal activity model. Organism: Mus musculus.

Annotated activities:
- Ddc has aromatic-L-amino-acid decarboxylase activity [direct assay: PMID 23863468]
- Ddc acts causally upstream of or within response to toxic substance [direct assay: PMID 7904615]
Other statements:
- Ddc (located in cytoplasm) [direct assay: PMID 23010799]